Tacrine Predicted Metabolism Pathway (SMP0174812, PW176494)

Organism: Homo sapiens
Category: Metabolic

Proteins
Cytochrome P450 3A4 (CYP3A4, P08684); Cytochrome P450 2C9 (CYP2C9, P11712)

Compounds and other labels in the diagram
Liver; Tacrine

Description
Metabolites of Tacrine are predicted with biotransformer.

References
PMID 35536252, PMID 11181494, PMID 3460094, PMID 3267210, PMID 2827463, PMID 3697070, PMID 14702039